# Iminoglycine + H2O <=> Glyoxylate + Ammonia
KEGG reaction R10245

[Equation]
Iminoglycine + H2O <=> Glyoxylate + Ammonia

[Compounds]
- H2O (C00001, H2O)
- Ammonia (C00014, NH3)
- Glyoxylate (C00048, C2H2O3)
- Iminoglycine (C15809, C2H3NO2)

[Substrate-product pairs]
- Glyoxylate / Iminoglycine (RC03094)

[Enzymes]
- glycine oxidase (EC 1.4.3.19)

[Comment]
- spontaneous (in vitro)
- following after R07463 or R10246 in the absence of ec 2.8.1.10

[Cross-references]
- RHEA: 33350
